Organism: Homo sapiens
Source: CORUM
Cell line: human mesenchymal stem cells
Purification: coimmunoprecipitation
Reference: PMID 20717960

Subunits (3):
- ILK (integrin linked kinase): Scaffold protein ILK
- PARVA (parvin alpha): Alpha-parvin
- LIMS2 (LIM zinc finger domain containing 2): LIM and senescent cell antigen-like-containing domain protein 2

Complex: ILK-LIMS2-PARVA complex
Overexpression of PINCH-2 in mesangial cells resulted in displacement of PINCH-1 from the PIP complex but impaired neither mesangial cell spreading nor fibronectin matrix deposition.DEX partially stimulates hMSC migration by the expression of beta1-integrin through formation of a ILK-LIMS1/2-PARVA complex. Experiments in mice (PMID: 18480182) have shown the existance of ILK-LIMS1-PARVA complex and ILK-LIMS2-PARVA complex with different functions.
Synonyms: PIP complex; PINCH-2-ILK-alpha-parvin complex
Functions: cell-matrix adhesion; regulation of cell shape; cell migration
